Organism: Rattus norvegicus
Source: CORUM 5.0

Subunits:
1. Bax
2. Bcl2

Complex: Bax-Bcl2 complex